# prostaglandin-F synthase
EC 1.1.1.188
Class: Oxidoreductases > Acting on the CH-OH group of donors > With NAD+ or NADP+ as acceptor
Systematic name: (5Z,13E)-(15S)-9alpha,11alpha,15-trihydroxyprosta-5,13-dienoate:NADP+ 11-oxidoreductase
Also called: prostaglandin-D2 11-reductase; reductase, 15-hydroxy-11-oxoprostaglandin; PGD2 11-ketoreductase; PGF2alpha synthetase; prostaglandin 11-ketoreductase; prostaglandin D2-ketoreductase; prostaglandin F synthase; prostaglandin F synthetase; synthetase, prostaglandin F2alpha; PGF synthetase; NADPH-dependent prostaglandin D2 11-keto reductase; prostaglandin 11-keto reductase

[Reaction]
* (5Z,13E)-(15S)-9alpha,11alpha,15-trihydroxyprosta-5,13-dienoate + NADP+ = (5Z,13E)-(15S)-9alpha,15-dihydroxy-11-oxoprosta-5,13-dienoate + NADPH + H+

[Reactions in KEGG]
* 11-epi-Prostaglandin F2alpha + NADP+ <=> Prostaglandin D2 + H+ + NADPH (R02799)
* Prostaglandin F2alpha + NADP+ <=> Prostaglandin D2 + NADPH + H+ (R02684)

[Substrates]
* (5Z,13E)-(15S)-9alpha,11alpha,15-trihydroxyprosta-5,13-dienoate; NADP+

[Products]
* (5Z,13E)-(15S)-9alpha,15-dihydroxy-11-oxoprosta-5,13-dienoate; NADPH; H+

[Pathways]
* Arachidonic acid metabolism (map00590)

[Comment]
* Reduces prostaglandin D2 and prostaglandin H2 to prostaglandin F2; prostaglandin D2 is not an intermediate in the reduction of prostaglandin H2. Also catalyses the reduction of a number of carbonyl compounds, such as 9,10-phenanthroquinone and 4-nitroacetophenone.

[Orthologs]
* aldo-keto reductase family 1 member C3 (AKR1C3, K04119): human AKR1C8, AKR1C3

[History]
* EC 1.1.1.188 created 1984, modified 1989, modified 1990

[References]
* Reingold DF et al. A novel prostaglandin 11-keto reductase found in rabbit liver. Biochim Biophys Acta 659:179-88 (1981) PMID:7248318
* Watanabe K et al. Enzymatic conversion of prostaglandin-D2 to prostaglandin-F2alpha in the rat lung. Biochem Int 2:603-610 (1981)
* Watanabe K et al. Enzymatic formation of prostaglandin F2 alpha from prostaglandin H2 and D2. Purification and properties of prostaglandin F synthetase from bovine lung. J Biol Chem 260:7035-41 (1985) PMID:3858278
* Wong PY. Purification and partial characterization of prostaglandin D2 11-keto reductase in rabbit liver. Biochim Biophys Acta 659:169-78 (1981) PMID:7248317
* Wong PY. Purification of PGD2 11-ketoreductase from rabbit liver. Methods Enzymol 86:117-25 (1982) PMID:7132748
